HCMV unique short US2 glycoprotein
KEGG ortholog K21050
Symbol: US2

Pathways
* Human cytomegalovirus infection (map05163)

Networks
* Human cytomegalovirus (HCMV) (nt06167)
* HCMV US2/11 to antigen processing and presentation by MHC class I molecules (N00418)

Functional classification
* KEGG Orthology (KO) > Brite Hierarchies > Viral protein families > Viral proteins
* Viral proteins > dsDNA viruses > Human cytomegalovirus (Human herpesvirus 5)

Cross-references
* GO: 0042288

References
* Wiertz EJ et al. Sec61-mediated transfer of a membrane protein from the endoplasmic reticulum to the proteasome for destruction. Nature 384:432-8 (1996) PMID:8945469
* Tomazin R et al. Cytomegalovirus US2 destroys two components of the MHC class II pathway, preventing recognition by CD4+ T cells. Nat Med 5:1039-43 (1999) doi:10.1038/12478
* Han J et al. Human cytomegalovirus (HCMV) US2 protein interacts with human CD1d (hCD1d) and down-regulates invariant NKT (iNKT) cell activity. Mol Cells 36:455-64 (2013) doi:10.1007/s10059-013-0221-8
